CCN2-VEGF165 complex
Homo sapiens, CORUM

Complex formation of VEGF165 with connective tissue growth factor (CTGF, CCN2) inhibits the binding of VEGF165 to KDR and attenuates angiogenesis. These findings demonstrate that the angiogenic activity of VEGF165 is negatively regulated by CTGF and that CTGF sequesters VEGF-A in an inactive form in the extracellular milieu. CTGF has no significant influence on the binding of VEGF121 to KDR.

Synonyms: CTGF-VEGF165 complex
Functions: regulation of vascular endothelial growth factor receptor signaling pathway; vascular endothelial growth factor signaling pathway; regulation of angiogenesis; vascular endothelial growth factor receptor signaling pathway
Cell line: HEK293T cells
Purification: anti tag coimmunoprecipitation; two hybrid
Reference: PMID 11744618

Subunits (2):
- VEGFA (vascular endothelial growth factor A): Vascular endothelial growth factor A, long form
- CCN2 (cellular communication network factor 2): CCN family member 2
